D-Fructose 6-phosphate + D-Glyceraldehyde 3-phosphate = D-Erythrose 4-phosphate + D-Xylulose 5-phosphate ( Pentose phosphate cycle )
Source: INOH, through Pathway Commons. Organism: Homo sapiens.
Genes (3): TKT, TKTL1, TKTL2
Small molecules (4): D-Fructose 6-phosphate; D-erythrose 4-phosphate; D-glyceraldehyde 3-phosphate; D-xylulose 5-phosphate
These relations were computed from reaction records, so a cited paper may support only one of the underlying steps. Where INOH names a whole class, such as kinases, every member is listed, tested or not.

Binary relations derived from the pathway's reactions:
Each of D-Fructose 6-phosphate, D-xylulose 5-phosphate, D-glyceraldehyde 3-phosphate, D-erythrose 4-phosphate is consumed under control of TKT, TKTL1, TKTL2.
Each of D-Fructose 6-phosphate, D-glyceraldehyde 3-phosphate is used to produce D-erythrose 4-phosphate, D-xylulose 5-phosphate.
Each of D-xylulose 5-phosphate, D-erythrose 4-phosphate is used to produce D-Fructose 6-phosphate, D-glyceraldehyde 3-phosphate.
Each of TKT, TKTL1, TKTL2 controls production of D-Fructose 6-phosphate, D-erythrose 4-phosphate, D-glyceraldehyde 3-phosphate, D-xylulose 5-phosphate.
D-Fructose 6-phosphate reacts with D-glyceraldehyde 3-phosphate.
D-xylulose 5-phosphate reacts with D-erythrose 4-phosphate.